DNAL4: pathway-derived functional interactions
Reactome functional interaction network. Organism: Homo sapiens.

DNAL4 acts on [catalysis] AP2A1, AP2A2, AP2B1, AP2M1, AP2S1, CLTA, CLTC, NGF, NTRK1, SH3GL2.
DNAL4 is functionally linked, without direction, to [same complex] DCTN1, HAP1, HTT, TUBB, TUBB1, TUBB2A, TUBB2B, TUBB3, TUBB4A, TUBB4B, TUBB6, TUBB8.